Relations of Homo sapiens PRCP in Comparative Toxicogenomics Database, through Pathway Commons
This database curates links between chemicals and genes. Its gene-to-gene pairs are inferred by rule, often only because both genes are linked to the same chemical, so the cited papers may not show a direct effect.

PRCP has its expression controlled by FGF2 [PMID 37664457]; NOG [PMID 27188386].
PRCP has its state changed by AQP7 [PMID 11972053, 32406909]; AQP9 [PMID 11972053, 19341753, 32406909]; AS3MT [PMID 28537708, 32406909]; CTSL [PMID 23968587, 32406909]; GSTO1 [PMID 16930657, 32406909]; PNP [PMID 12928150, 19248796, 32406909]; SLCO1B1 [PMID 16479312, 32406909].
PRCP is affected by 14-Deoxy-11,12-didehydroandrographolide [PMID 22101062]; 2,4,6-tribromophenol [PMID 31675489]; 3,3',5,5'-tetrabromobisphenol A [PMID 31675489]; 4,4'-sulfonyldiphenol [PMID 34186270]; T-2 toxin [PMID 31299295, 31863870]; aflatoxin B1 [PMID 27153756]; all-trans-retinoic acid [PMID 23724009]; aristolochic acid A [PMID 33212167]; arsenite(3-) [PMID 32406909]; bisphenol A [PMID 31601247, 34186270, 37567409]; bisphenol F [PMID 34186270]; cisplatin [PMID 27392435]; copper(II) sulfate [PMID 19549813]; cyclosporin A [PMID 20106945, 25562108]; dorsomorphin [PMID 27188386]; doxorubicin [PMID 29803840]; ivermectin [PMID 32959892]; ochratoxin A [PMID 30559759]; temozolomide [PMID 31758290]; trichostatin A [PMID 24935251, 26272509, 27188386]; urethane [PMID 28818685]; valproic acid [PMID 29154799].
PRCP is in a complex with G3BP1.